Reaction: creatinine amidohydrolase
KEGG reaction R01884

Equation
Creatinine + H2O <=> Creatine

Compounds
H2O (C00001, H2O)
Creatine (C00300, C4H9N3O2)
Creatinine (C00791, C4H7N3O)

Substrate-product pairs
Creatine / Creatinine (RC00615)

Pathways
Arginine and proline metabolism (map00330)
Metabolic pathways (map01100)

Enzymes
creatininase (EC 3.5.2.10)

Orthologs
creatinine amidohydrolase (K01470)

Cross-references
RHEA: 14536
